Reaction: spermidine (MNXM124) + L-lysine (MNXM1364268) = 2 H(+) (MNXM1) + propane-1,3-diamine (MNXM350) + deoxyhypusine (MNXM49098)
Mass and charge balanced.

The same reaction in each source database:
- BiGG: 1 3 Diaminopropane C3H12N2 + Deoxyhypusine = L-Lysine + Spermidine
- VMH: L-lysine + Spermidine => trimethylenediaminium + deoxyhypusine

Names: RE1899

Source identifiers: BiGG RE1899C, VMH RE1899C
MetaNetX MNXR103564
